dihydroouabain
Homo sapiens, Comparative Toxicogenomics Database, MeSH C000977

Dihydroouabain results in increased expression of mRNA:
- G6PC1, NPAS2, RORC (PMID 29981919)

Interactions in context:
- dihydroouabain promotes the reaction [RORC protein binds to G6PC1 promoter] (PMID 29981919)
- dihydroouabain results in increased expression of and results in increased secretion of IL17A protein (PMID 29981919)
- dihydroouabain results in increased expression of and results in increased secretion of IL17F protein (PMID 29981919)
- dihydroouabain promotes the reaction [RORC protein binds to NPAS2 promoter] (PMID 29981919)
- RORC protein promotes the reaction [dihydroouabain results in increased expression of RORC mRNA] (PMID 29981919, 29981919)

Effects on cell and tissue processes:
- dihydroouabain inhibits the reaction [Hemagglutinins results in increased cell death], in Jurkat Cells (PMID 18701493)
